Dichlorvos
Exorista sorbillans, Comparative Toxicogenomics Database, MeSH D004006

Dichlorvos results in decreased activity of protein:
- ACHE (PMID 20797321)
